Organism: Renibacterium salmoninarum (strain ATCC 33209 / DSM 20767 / JCM 11484 / NBRC 15589 / NCIMB 2235)

Member: Phosphoenolpyruvate carboxykinase [GTP], gene pckG (RSal33209_0029), UniProt A9WL73, EC 4.1.1.32
  oxaloacetate + GTP = phosphoenolpyruvate + GDP + CO2 [RHEA:10388]
  Cofactors: Mn(2+)
  Location: Cytoplasm
  Function: Catalyzes the conversion of oxaloacetate (OAA) to phosphoenolpyruvate (PEP), the rate-limiting step in the metabolic pathway that produces glucose from lactate and other precursors derived from the citric acid cycle.
  Evidence for the pathway: by sequence model

Pathway: gluconeogenesis (carbohydrate biosynthesis) in Renibacterium salmoninarum (strain ATCC 33209 / DSM 20767 / JCM 11484 / NBRC 15589 / NCIMB 2235).
